Givinostat
KEGG drug group DG03284

[Class]
* Antineoplastic
* DG03133  Histone deacetylase inhibitor

[Members]
* D12742  Givinostat (USAN/INN)
* D12743  Givinostat hydrochloride (USAN)  <US>

[Comment]
* ATC code: M09AX14
